iCN718: TR transport
Organism: Acinetobacter baumannii AYE
1 reaction and 7 genes.

1. Taurine transport via ABC system (TAURabc), EC 3.6.3.36
   ATP C10H12N5O13P3 [cytosol] + H2O [cytosol] + Taurine C2H7NO3S [extracellular space] -> ADP C10H12N5O10P2 [cytosol] + H+ [cytosol] + Phosphate [cytosol] + Taurine C2H7NO3S [cytosol]
   Genes: tauB or ABAYE_RS11220 or ABAYE_RS11230 or ((ABAYE_RS19045 or ABAYE_RS19040) and ABAYE_RS19055 and ssuB)